# SNAPIN mutation
KEGG variant 23557v1, Homo sapiens
Type: Loss of function
Gene: SNAPIN  SNARE-associated protein Snapin

Variations
- mutations; OmimVar: 607007

Networks
- Lysosome biogenesis (nt06550)

Diseases
- Neurodevelopmental disorder with structural brain abnormalities and craniofacial abnormalities (H03044)

References
- Yousaf H et al. Bi-allelic deleterious variants in SNAPIN, which encodes a retrograde dynein adaptor, cause a prenatal-onset neurodevelopmental disorder. Am J Hum Genet 112:2402-2421 (2025) doi:10.1016/j.ajhg.2025.08.015
